EC 7.5.2.4: ABC-type teichoic-acid transporter (BRENDA)
MetaCyc pathways: poly(3-O-beta-D-glucopyranosyl-N-acetylgalactosamine 1-phosphate) wall teichoic acid biosynthesis; poly(glycerol phosphate) wall teichoic acid biosynthesis; poly(ribitol phosphate) wall teichoic acid biosynthesis I (B. subtilis); poly(ribitol phosphate) wall teichoic acid biosynthesis II (S. aureus)